Curated chemical-gene interactions, Comparative Toxicogenomics Database
Organism: organism not stated

Effects on cell and tissue processes:
- the compound results in decreased cell cycle (PMID 12897130)
- the compound results in decreased tubulin complex assembly (PMID 25316768, 27378817)

Compound: Nocodazole (MeSH D015739)
